7-hydroxyl-1-methylindole-3-acetonitrile
Mus musculus, Comparative Toxicogenomics Database, MeSH C000614155

Interactions in context:
- 7-hydroxyl-1-methylindole-3-acetonitrile inhibits the reaction [Dextran Sulfate results in decreased expression of CDH1 protein] (PMID 36543318)
- 7-hydroxyl-1-methylindole-3-acetonitrile inhibits the reaction [Dextran Sulfate results in increased expression of CDH2 protein] (PMID 36543318)
- 7-hydroxyl-1-methylindole-3-acetonitrile inhibits the reaction [Dextran Sulfate results in increased expression of CLDN1 protein] (PMID 36543318)
- 7-hydroxyl-1-methylindole-3-acetonitrile inhibits the reaction [Dextran Sulfate results in increased expression of CLDN2 protein] (PMID 36543318)
- 7-hydroxyl-1-methylindole-3-acetonitrile inhibits the reaction [Dextran Sulfate results in increased secretion of IL1B protein] (PMID 36543318)
- 7-hydroxyl-1-methylindole-3-acetonitrile inhibits the reaction [Dextran Sulfate results in increased secretion of IL6 protein] (PMID 36543318)
- 7-hydroxyl-1-methylindole-3-acetonitrile inhibits the reaction [Dextran Sulfate results in increased expression of NOS2 protein] (PMID 36543318)
- 7-hydroxyl-1-methylindole-3-acetonitrile inhibits the reaction [Dextran Sulfate results in decreased expression of OCLN protein] (PMID 36543318)
- 7-hydroxyl-1-methylindole-3-acetonitrile inhibits the reaction [Dextran Sulfate results in increased expression of PTGES protein] (PMID 36543318)
- 7-hydroxyl-1-methylindole-3-acetonitrile inhibits the reaction [Dextran Sulfate results in increased phosphorylation of RELA protein] (PMID 36543318)
- 7-hydroxyl-1-methylindole-3-acetonitrile inhibits the reaction [Dextran Sulfate results in increased phosphorylation of STAT3 protein] (PMID 36543318)
- 7-hydroxyl-1-methylindole-3-acetonitrile inhibits the reaction [Dextran Sulfate results in increased expression of TLR4 protein] (PMID 36543318)
- 7-hydroxyl-1-methylindole-3-acetonitrile inhibits the reaction [Dextran Sulfate results in decreased expression of TOLLIP protein] (PMID 36543318)
- 7-hydroxyl-1-methylindole-3-acetonitrile inhibits the reaction [Dextran Sulfate results in increased expression of VIM protein] (PMID 36543318)

Effects on cell and tissue processes:
- 7-hydroxyl-1-methylindole-3-acetonitrile inhibits the reaction [Dextran Sulfate results in increased peroxidase activity], in Colon (PMID 36543318)
